# Npffr1
Organism: Rattus norvegicus
Protein name: Neuropeptide FF receptor 1

Ligands in cell-cell communication lists:
Kiss1 (Metastasis-suppressor KiSS-1): listed by ConnectomeDB2025; PMID 24900254
Npff (Pro-FMRFamide-related neuropeptide FF): listed by ConnectomeDB2025; inferred from the human pair; PMID 11024015, 11481330, 12242085, 17011599
Npvf (Pro-FMRFamide-related neuropeptide VF): listed by ConnectomeDB2025; inferred from the human pair; PMID 11481330
Prlh (Prolactin-releasing peptide): listed by ConnectomeDB2025; inferred from the human pair; PMID 23911743
Qrfp (Orexigenic neuropeptide QRFP): listed by ConnectomeDB2025; inferred from the human pair; PMID 23911743